# The Putative Treponema 4 TMS Holin (Tre4Hol) Family (TC 1.E.49)

Transporter Classification Database family. Class 1: Channels/Pores; subclass 1.E: Holins.

The Tre4Hol Family consists of several proteins from Treponema species. They have sizes of 100 - 110 aas and have 4 TMSs. A fragment has been sequenced from Treponema phage Phi td1 (D2ECI8) and was designated a putative holin.